Model representing the hetIL-15 triggered pathway for tumor infiltration by lymphocytes and dendritic cells
Heterodimeric IL-15 delays tumor growth and promotes intratumoral CTL and dendritic cell accumulation by a cytokine network involving XCL1, IFN-γ, CXCL9 and CXCL10. Cristina Bergamaschi, et al. J Immunother Cancer. 2020;8(1):e000599. PMC7254133, Figure 7

Model representing the hetIL-15 triggered pathway for tumor infiltration by lymphocytes and dendritic cells. Activated CD8+ T and NK cells release IFN-γ and XCL1 in response to hetIL-15 treatment. The increased XCL1 concentration recruits cross-presenting cDC1 expressing the chemokine receptor XCR1. cDC1 in tumors respond to hetIL-15 by secreting the chemokines CXCL9 and CXCL10, in an IFN-γ dependent manner. Systemic effects of hetIL-15 includes the enhanced frequency of circulating CXCR3+ CD8+ T and NK cells that can further infiltrate the tumor, following the CXCL9 and CXCL10 chemokine gradient. cDC1, conventional type 1 dendritic cells; hetIL-15, heterodimeric interleukin-15; IFN-γ, interferon-γ; NK, natural killer.

Text mining of the figure suggests these Homo sapiens genes: CXCR3, CXCL9, XCR1, IRF8, IFNG, XCL1
